ATP5MC1 (Homo sapiens): relations recorded in Recon X
These relations were computed from reaction records, so a cited paper may support only one of the underlying steps.

ATP5MC1 catalyses a step that follows the step catalysed by AK2 [PMID 195572, 8843353, 9434148, 11485571, 11959398, 12110673 and 1 more]; AK3 [PMID 11485571, 11959398, 12110673, 15528193]; NME4 [PMID 9098850, 9099850, 11959398, 12110673, 15528193].
ATP5MC1 catalyses a step that precedes the step catalysed by NME4 [PMID 9098850, 9099850, 11959398, 12110673, 15528193].
ATP5MC1 controls consumption of ADP [PMID 11959398, 12110673, 15528193]; hydrogenphosphate [PMID 11959398, 12110673, 15528193].
ATP5MC1 controls production of ATP(4-) [PMID 11959398, 12110673, 15528193].
ATP5MC1 is in a complex with ATP5F1A [PMID 12110673, 14681455, 25938092, 26297831]; ATP5F1B [PMID 12110673, 14681455, 25938092, 26297831]; ATP5F1C [PMID 12110673, 14681455, 25938092, 26297831]; ATP5F1D [PMID 12110673, 14681455, 25938092, 26297831]; ATP5F1E [PMID 12110673, 14681455, 25938092, 26297831]; ATP5ME [PMID 12110673, 14681455, 25938092, 26297831]; ATP5MF [PMID 12110673, 14681455, 25938092, 26297831]; ATP5MG [PMID 12110673, 14681455, 25938092, 26297831]; ATP5PB [PMID 12110673, 14681455, 25938092, 26297831]; ATP5PD [PMID 12110673, 14681455, 25938092, 26297831]; ATP5PF [PMID 12110673, 14681455, 25938092, 26297831]; NSF.